Valine, leucine and isoleucine biosynthesis in Mycobacterium tuberculosis
Subsystem of Rienksma2014 - Genome-scale constraint-based metabolic model of M.tuberculosis (BioModels MODEL1411110000), a genome-scale metabolic model of Mycobacterium tuberculosis. It holds 8 reactions and 9 genes.

- NAD+ + (2R,3S)-3-Isoproylmalate => H+ + NADH + (2S)-2-Isopropyl-3-oxosuccinate in the cytoplasm. R04426 (EC 1.1.1.85), encoded by Rv2995c.
- (2R,3S)-3-Isoproylmalate <=> H2O + 2-Isopropylmaleate in the cytoplasm. R04001 (EC 4.2.1.33), encoded by Rv2988c and Rv2987c.
- H2O + 2-Isopropylmaleate <=> alpha-Isopropylmalate in the cytoplasm. R03968 (EC 4.2.1.33), encoded by Rv2988c and Rv2987c.
- H2O + Acetyl-CoA + 3-Methyl-2-oxobutanoic acid => CoA + alpha-Isopropylmalate in the cytoplasm. R01213 (EC 2.3.3.13), encoded by Rv3710.
- Pyruvate + 2-Oxobutanoate => CO2 + (R)-3-Hydroxy-3-methyl-2-oxopentanoate in the cytoplasm. R08648 (EC 2.2.1.6), encoded by Rv3003c or (Rv3470c and Rv3002c).
- (R)-3-Hydroxy-3-methyl-2-oxopentanoate (ABUT_c) => (R)-3-Hydroxy-3-methyl-2-oxopentanoate (HMOP_c) in the cytoplasm. R05069 (EC 1.1.1.86), encoded by Rv3001c.
- H+ + (R)-3-Hydroxy-3-methyl-2-oxopentanoate + NADPH => (R)-2,3-Dihydroxy-3-methylpentanoate + NADP+ in the cytoplasm. R05068 (EC 1.1.1.86), encoded by Rv3001c.
- (R)-2,3-Dihydroxy-3-methylpentanoate => H2O + (S)-3-Methyl-2-oxopentanoic acid in the cytoplasm. R05070 (EC 4.2.1.9), encoded by Rv0189c.